# IDH1
Type: protein
Organism: Homo sapiens
Identifier: O75874
Protein name: Isocitrate dehydrogenase [NADP] cytoplasmic

Targets:
1. IDH1 down-regulates the quantity of D-threo-isocitrate(3-) (small molecule). PMID 26178471
2. IDH1 up-regulates the quantity of 2-oxoglutarate(2-) (small molecule) by chemical modification. PMID 26178471, PMID 29090344